4-amino-4-deoxy-beta-L-arabinose-lipid A biosynthesis in Escherichia coli O139:H28 (strain E24377A / ETEC)

Class: Lipopolysaccharide metabolism

Member: Undecaprenyl phosphate-alpha-4-amino-4-deoxy-L-arabinose arabinosyl transferase, gene arnT (EcE24377A_2552), UniProt A7ZP75, EC 2.4.2.43
  4-amino-4-deoxy-alpha-L-arabinopyranosyl di-trans,octa-cis-undecaprenyl phosphate + lipid IVA = lipid IIA + di-trans,octa-cis-undecaprenyl phosphate.
  Location: Cell inner membrane; Multi-pass membrane protein
  Evidence for the pathway: by sequence model
